protein-fructosamine 3-kinase
EC 2.7.1.171
Class: Transferases > Transferring phosphorus-containing groups > Phosphotransferases with an alcohol group as acceptor
Systematic name: ATP:[protein]-N6-D-fructosyl-L-lysine 3-phosphotransferase
Also called: FN3K; fructosamine 3-kinase

## Reaction
- ATP + [protein]-N6-D-fructosyl-L-lysine = ADP + [protein]-N6-(3-O-phospho-D-fructosyl)-L-lysine

## Substrates
- ATP; [protein]-N6-D-fructosyl-L-lysine

## Products
- ADP; [protein]-N6-(3-O-phospho-D-fructosyl)-L-lysine

## Comment
- Non-enzymic glycation is an important factor in the pathogenesis of diabetic complications. Key early intermediates in this process are fructosamines, such as [protein]-N6-D-fructosyl-L-lysine. Fructosamine-3-kinase is part of an ATP-dependent system for removing carbohydrates from non-enzymically glycated proteins. The phosphorylation destablilizes the [protein]-N6-D-fructosyl-L-lysine adduct and leads to its spontaneous decomposition. cf. EC 2.7.1.172, protein-ribulosamine 3-kinase.

## Orthologs
- protein-fructosamine 3-kinase (FN3K, K15522): human FN3K

## History
- EC 2.7.1.171 created 2011

## References
- Szwergold BS et al. Human fructosamine-3-kinase: purification, sequencing, substrate specificity, and evidence of activity in vivo. Diabetes 50:2139-47 (2001) PMID:11522682
- Delpierre G et al. Identification, cloning, and heterologous expression of a mammalian fructosamine-3-kinase. Diabetes 49:1627-34 (2000) PMID:11016445
